Dihydrocarvones (cpd26967) in ModelSEED biochemistry

formula C10H16O, charge 0, mass 152.0; SMILES C=C(C)C1CCC(C)C(=O)C1; InChIKey AZOCECCLWFDTAP-UHFFFAOYSA-N

Synonyms: a dihydrocarvone

MetaCyc Dihydrocarvones

Formed in:
- NAD + Dihydrocarveols <=> NADH + H+ + Dihydrocarvones (rxn25536, EC 1.1.1.296)
Consumed in:
- NADPH + O2 + H+ + Dihydrocarvones => H2O + NADP + 4-isopropenyl-7-methyloxepan-2-one (rxn25537, EC 1.14.13.105)